microRNA: hsa-miR-4307
Species: Mus musculus
Database: miRTarBase
Content: experimentally tested microRNA to target interactions; genes are those of the organism named

Weak evidence from HITS-CLIP聽, PMID 24038734 (1):
- Igfbp4 (insulin-like growth factor binding protein 4)
